iEcDH1_1363: Inorganic Ion Transport and Metabolism
Organism: Escherichia coli DH1
117 reactions and 81 genes.
The model file names no subsystems; reactions are grouped by the subsystem or pathway that their identifiers have in BiGG, VMH, KEGG or MetaCyc, so a group may be only a fragment of its pathway.

1. Silver transport out via proton antiport
   Silver [cytosol] + H+ [extracellular space] => Silver [extracellular space] + H+ [cytosol]
   Genes: EcDH1_3057 and EcDH1_3056 and EcDH1_3055 and EcDH1_3054

2. Aerobactin reductase
   2 Aerobactin + Flavin adenine dinucleotide reduced => 2 Aerobactin minus Fe3 + Flavin adenine dinucleotide oxidized + 2 Fe2+ + 2 H+  (cytosol)

3. Aerobactin secretion (to periplasm)
   Aerobactin minus Fe3 [cytosol] + H+ [periplasm] => Aerobactin minus Fe3 [periplasm] + H+ [cytosol]

4. Iron (Fe+2) transport out via proton antiport (periplasm)
   Fe2+ [cytosol] + H+ [periplasm] => Fe2+ [periplasm] + H+ [cytosol]
   Genes: EcDH1_4070

5. Iron (II) transport via ABC system (periplasm)
   ATP [cytosol] + Fe2+ [periplasm] + H2O [cytosol] => ADP [cytosol] + Fe2+ [cytosol] + H+ [cytosol] + Phosphate [cytosol]
   Genes: EcDH1_0304

6. Iron (II) transport in via proton symport (periplasm)
   Fe2+ [periplasm] + H+ [periplasm] => Fe2+ [cytosol] + H+ [cytosol]
   Genes: EcDH1_1266

7. Ferroxidase, EC 1.16.3.1
   4 Fe2+ + 4 H+ + O2 => 4 Iron (Fe3+) + 2 H2O  (periplasm)
   Genes: EcDH1_3479

8. Iron (III) transport via ABC system (periplasm to cytoplasm), EC 3.6.3.30
   ATP [cytosol] + Iron (Fe3+) [periplasm] + H2O [cytosol] => ADP [cytosol] + Iron (Fe3+) [cytosol] + H+ [cytosol] + Phosphate [cytosol]

9. Iron (+2) transport in via permease (no H+)
   Fe2+ [periplasm] => Fe2+ [cytosol]
   Genes: EcDH1_0661

10. Aerobactin reductase
   2 Aerobactin + Reduced FMN => 2 Aerobactin minus Fe3 + 2 Fe2+ + FMN + 2 H+  (cytosol)

11. Aerobactin reductase
   2 Aerobactin + Reduced riboflavin => 2 Aerobactin minus Fe3 + 2 Fe2+ + 2 H+ + Riboflavin  (cytosol)

12. Aerobactin Fe-loading reaction (spontaneous)
   Aerobactin minus Fe3 + Iron (Fe3+) => Aerobactin  (extracellular space)
   Genes: none (spontaneous)

13. Coprogen(Fe(III)) reductase
   2 Coprogen + Flavin adenine dinucleotide reduced => 2 Coprogen unloaded (no Fe(III)) + Flavin adenine dinucleotide oxidized + 2 Fe2+ + 2 H+  (cytosol)

14. Coprogen unloaded secretion
   Coprogen unloaded (no Fe(III)) [cytosol] + H+ [periplasm] => Coprogen unloaded (no Fe(III)) [periplasm] + H+ [cytosol]

15. Coprogen unloaded secretion (extracellular)
   Coprogen unloaded (no Fe(III)) [periplasm] + H+ [periplasm] => Coprogen unloaded (no Fe(III)) [extracellular space] + H+ [cytosol]

16. Coprogen Fe-loading reaction (spontaneaous)
   Coprogen unloaded (no Fe(III)) + Iron (Fe3+) => Coprogen  (extracellular space)
   Genes: none (spontaneous)

17. Coprogen(Fe(III)) reductase
   2 Coprogen + Reduced FMN => 2 Coprogen unloaded (no Fe(III)) + 2 Fe2+ + FMN + 2 H+  (cytosol)

18. Coprogen(Fe(III)) reductase
   2 Coprogen + Reduced riboflavin => 2 Coprogen unloaded (no Fe(III)) + 2 Fe2+ + 2 H+ + Riboflavin  (cytosol)

19. Chloride transport out via proton antiport (2:1) (periplasm)
   2 Chloride [periplasm] + H+ [cytosol] => 2 Chloride [cytosol] + H+ [periplasm]
   Genes: EcDH1_3447 or EcDH1_2051

20. Copper (Cu +1) ABC transporter (periplasm), EC 3.6.3.54
   ATP [cytosol] + Cu+ [cytosol] + H2O [cytosol] => ADP [cytosol] + Cu+ [periplasm] + H+ [cytosol] + Phosphate [cytosol]
   Genes: EcDH1_3126

21. Cuprous Oxidase (Cu+1), EC 1.16.3
   4 Cu+ + 4 H+ + O2 => 4 Copper + 2 H2O  (periplasm)
   Genes: EcDH1_3479

22. Copper transport in via permease (no H+)
   Copper [periplasm] => Copper [cytosol]
   Genes: EcDH1_0661

23. Copper (Cu+2) ABC transporter (periplasm), EC 3.6.3.4
   ATP [cytosol] + Copper [cytosol] + H2O [cytosol] => ADP [cytosol] + Copper [periplasm] + H+ [cytosol] + Phosphate [cytosol]
   Genes: EcDH1_0246

24. Cyanide sulfurtransferase (periplasmic), EC 2.8.1.1
   Hydrogen cyanide + Thiosulfate => H+ + Sulfite + Thiocyanate  (periplasm)
   Genes: EcDH1_2338

25. Calcium (Ca+2) transport out via proton antiport (periplasm)
   Calcium [cytosol] + H+ [periplasm] => Calcium [periplasm] + H+ [cytosol]
   Genes: EcDH1_2430

26. Calcium / sodium antiporter (1:1)
   Calcium [cytosol] + Sodium [periplasm] <=> Calcium [periplasm] + Sodium [cytosol]
   Genes: EcDH1_0511

27. Ferrichrome transport via ABC system (periplasm), EC 3.6.3.34
   ATP [cytosol] + Ferrichrome [periplasm] + H2O [cytosol] => ADP [cytosol] + Ferrichrome [cytosol] + H+ [cytosol] + Phosphate [cytosol]
   Genes: EcDH1_3449 and EcDH1_3451 and EcDH1_3450

28. Ferrichrome reductase
   Flavin adenine dinucleotide reduced + 2 Ferrichrome => Flavin adenine dinucleotide oxidized + 2 Fe2+ + 2 Ferrichrome minus Fe(III) + 2 H+  (cytosol)

29. Ferrichrome (minus Fe) secretion (to periplasm)
   Ferrichrome minus Fe(III) [cytosol] + H+ [periplasm] => Ferrichrome minus Fe(III) [periplasm] + H+ [cytosol]

30. Ferrichrome (minus Fe) secretion (to extracellular)
   Ferrichrome minus Fe(III) [periplasm] + H+ [periplasm] => Ferrichrome minus Fe(III) [extracellular space] + H+ [cytosol]

31. Ferrichrome Fe(III)-loading reaction (spontaneous)
   Iron (Fe3+) + Ferrichrome minus Fe(III) => Ferrichrome  (extracellular space)
   Genes: none (spontaneous)

32. Ferrichrome reductase
   2 Ferrichrome + Reduced FMN => 2 Fe2+ + 2 Ferrichrome minus Fe(III) + FMN + 2 H+  (cytosol)

33. Ferrichrome reductase
   2 Ferrichrome + Reduced riboflavin => 2 Fe2+ + 2 Ferrichrome minus Fe(III) + 2 H+ + Riboflavin  (cytosol)

34. Fe-enterobactin transport via ABC system (periplasm), EC 3.6.3.34
   ATP [cytosol] + Fe-enterobactin [periplasm] + H2O [cytosol] => ADP [cytosol] + Fe-enterobactin [cytosol] + H+ [cytosol] + Phosphate [cytosol]
   Genes: EcDH1_3034 and EcDH1_3038 and EcDH1_3036 and EcDH1_3037

35. Enterochelin Esterase (Fe containing)
   Fe-enterobactin + 3 H2O => 3 2,3-dihydroxybenzoylserine + Iron (Fe3+) + 3 H+  (cytosol)
   Genes: EcDH1_3042

36. Fe-enterobactin reduction (Fe(III)-unloading)
   Flavin adenine dinucleotide reduced + 2 Fe-enterobactin => 2 Enterochelin + Flavin adenine dinucleotide oxidized + 2 Fe2+ + 2 H+  (cytosol)

37. Enterochelin Esterase, EC 3.1.1
   Enterochelin + 3 H2O => 3 2,3-dihydroxybenzoylserine + 3 H+  (cytosol)
   Genes: EcDH1_3042

38. Enterobactin hydrolase
   Enterochelin + H2O => 2-3-dihydroxybenzoylserine trimer  (cytosol)
   Genes: EcDH1_3042

39. Fe-enterobactin reduction (Fe(III)-unloading)
   2 Fe-enterobactin + Reduced FMN => 2 Enterochelin + 2 Fe2+ + FMN + 2 H+  (cytosol)

40. Fe-enterobactin reduction (Fe(III)-unloading)
   2 Fe-enterobactin + Reduced riboflavin => 2 Enterochelin + 2 Fe2+ + 2 H+ + Riboflavin  (cytosol)

41. Enterochelin transport (secretion periplasm)
   Enterochelin [periplasm] + H+ [periplasm] => Enterochelin [extracellular space] + H+ [cytosol]
   Genes: EcDH1_0665

42. Enterobactin Fe(III) binding (spontaneous)
   Enterochelin + Iron (Fe3+) => Fe-enterobactin  (extracellular space)
   Genes: none (spontaneous)

43. FMNH2-dependent monooxygenase, EC 1.14.14.5
   Reduced FMN + Isethionic acid + O2 => FMN + Glycolaldehyde + H2O + H+ + Sulfite  (cytosol)
   Genes: EcDH1_2708

44. FMNH2-dependent monooxygenase (methanesulfonate), EC 1.14.14.34, 1.14.14.5
   Reduced FMN + Methanesulfonate + O2 => Formaldehyde + FMN + H2O + H+ + Sulfite  (cytosol)
   Genes: EcDH1_2708

45. FMNH2-dependent monooxygenase (ethanesulfonate)
   Ethanesulfonate + Reduced FMN + O2 => Acetaldehyde + FMN + H2O + H+ + Sulfite  (cytosol)
   Genes: EcDH1_2708

46. FMNH2-dependent monooxygenase (butanesulfonate), EC 1.14.14.5
   Butanesulfonate + Reduced FMN + O2 => Butanal + FMN + H2O + H+ + Sulfite  (cytosol)
   Genes: EcDH1_2708

47. FMNH2-dependent monooxygenase (sulfoacetate)
   Reduced FMN + O2 + Sulfoacetate => FMN + Glyoxylate + H2O + H+ + Sulfite  (cytosol)
   Genes: EcDH1_2708

48. Ferroxamine transport via ABC system (periplasm)
   ATP [cytosol] + Generic ferrioxamine-Fe-III [periplasm] + H2O [cytosol] => ADP [cytosol] + Generic ferrioxamine-Fe-III [cytosol] + H+ [cytosol] + Phosphate [cytosol]
   Genes: EcDH1_3449 and EcDH1_3451 and EcDH1_3450

49. Ferroxamine reductase
   Flavin adenine dinucleotide reduced + 2 Generic ferrioxamine-Fe-III => Flavin adenine dinucleotide oxidized + 2 Fe2+ + 2 Ferroxamine minus Fe(3) + 2 H+  (cytosol)
   Genes: EcDH1_3630

50. Ferroxamine (minus Fe3) secretion (to periplasm)
   Ferroxamine minus Fe(3) [cytosol] + H+ [periplasm] => Ferroxamine minus Fe(3) [periplasm] + H+ [cytosol]

51. Ferroxamine (minus Fe3) secretion (to extracellular)
   Ferroxamine minus Fe(3) [periplasm] + H+ [periplasm] => Ferroxamine minus Fe(3) [extracellular space] + H+ [cytosol]

52. Ferroxamine Fe3-loading reaction (spontaneous)
   Iron (Fe3+) + Ferroxamine minus Fe(3) => Generic ferrioxamine-Fe-III  (extracellular space)
   Genes: none (spontaneous)

53. Ferroxamine reductase
   2 Generic ferrioxamine-Fe-III + Reduced FMN => 2 Fe2+ + 2 Ferroxamine minus Fe(3) + FMN + 2 H+  (cytosol)
   Genes: EcDH1_3630

54. Ferroxamine reductase
   2 Generic ferrioxamine-Fe-III + Reduced riboflavin => 2 Fe2+ + 2 Ferroxamine minus Fe(3) + 2 H+ + Riboflavin  (cytosol)
   Genes: EcDH1_3630

55. Iron transport from ferric-dicitrate via ABC system (periplasm)
   ATP [cytosol] + Fe(III)dicitrate [periplasm] + H2O [cytosol] => ADP [cytosol] + 2 Citrate [cytosol] + Iron (Fe3+) [cytosol] + H+ [cytosol] + Phosphate [cytosol]
   Genes: EcDH1_3710 and EcDH1_3711 and EcDH1_3712 and EcDH1_3713

56. Ferric 2,3-dihydroxybenzoylserine transport via ABC system (periplasm)
   ATP [cytosol] + Ferric 2,3-dihydroxybenzoylserine [periplasm] + H2O [cytosol] => ADP [cytosol] + Ferric 2,3-dihydroxybenzoylserine [cytosol] + H+ [cytosol] + Phosphate [cytosol]
   Genes: EcDH1_3034 and EcDH1_3038 and EcDH1_3036 and EcDH1_3037

57. Release of Fe(III) from ferric 2,3-dihydroxybenzoylserine
   Ferric 2,3-dihydroxybenzoylserine => 2,3-dihydroxybenzoylserine + Iron (Fe3+)  (cytosol)

58. Ferric-dicitrate transport via ABC system (periplasm)
   ATP [cytosol] + Fe(III)hydroxamate [periplasm] + H2O [cytosol] => ADP [cytosol] + Fe(III)hydroxamate [cytosol] + H+ [cytosol] + Phosphate [cytosol]
   Genes: EcDH1_3449 and EcDH1_3451 and EcDH1_3450

59. Fe(III)hydroxamate reductase
   Flavin adenine dinucleotide reduced + 2 Fe(III)hydroxamate => Flavin adenine dinucleotide oxidized + 2 Fe2+ + 2 Fe(III)hydoxamate, unloaded + 2 H+  (cytosol)

60. Fe(III)hydroxamate unloaded secretion
   Fe(III)hydoxamate, unloaded [cytosol] + H+ [periplasm] => Fe(III)hydoxamate, unloaded [periplasm] + H+ [cytosol]

61. Fe(III)hydroxamate unloaded secretion (extracellular)
   Fe(III)hydoxamate, unloaded [periplasm] + H+ [periplasm] => Fe(III)hydoxamate, unloaded [extracellular space] + H+ [cytosol]

62. Fe(III) hydroxamate Fe-loading reaction (spontaneaous)
   Iron (Fe3+) + Fe(III)hydoxamate, unloaded => Fe(III)hydroxamate  (extracellular space)
   Genes: none (spontaneous)

63. Fe(III)hydroxamate reductase
   2 Fe(III)hydroxamate + Reduced FMN => 2 Fe2+ + 2 Fe(III)hydoxamate, unloaded + FMN + 2 H+  (cytosol)

64. Fe(III)hydroxamate reductase
   2 Fe(III)hydroxamate + Reduced riboflavin => 2 Fe2+ + 2 Fe(III)hydoxamate, unloaded + 2 H+ + Riboflavin  (cytosol)

65. Hydrogen sulfide oxidation
   Hydrogen sulfide + 2 O2 => 2 H+ + Sulfate  (cytosol)

66. Mercury (Hg+2) ABC transporter (periplasm)
   ATP [cytosol] + H2O [cytosol] + Mercury charged 2 [cytosol] => ADP [cytosol] + H+ [cytosol] + Mercury charged 2 [periplasm] + Phosphate [cytosol]
   Genes: EcDH1_0246

67. Mercury (Hg+2) transport out via proton antiport (periplasm)
   H+ [periplasm] + Mercury charged 2 [cytosol] => H+ [cytosol] + Mercury charged 2 [periplasm]
   Genes: EcDH1_4070

68. Molybdate transport via ABC system (periplasm), EC 3.6.3.29
   ATP [cytosol] + H2O [cytosol] + Molybdate [periplasm] => ADP [cytosol] + H+ [cytosol] + Molybdate [cytosol] + Phosphate [cytosol]
   Genes: (EcDH1_2879 and EcDH1_2878 and EcDH1_2877) or (EcDH1_1239 and EcDH1_1237 and EcDH1_1238 and EcDH1_4068) or (EcDH1_1239 and EcDH1_1236 and EcDH1_1237 and EcDH1_1238)

69. Magnesium (Mg+2) transport in/out via proton antiport (periplasm)
   2 H+ [cytosol] + Magnesium [periplasm] <=> 2 H+ [periplasm] + Magnesium [cytosol]

70. Magnesium (+2) transport in via diffusion
   Magnesium [periplasm] => Magnesium [cytosol]
   Genes: EcDH1_4163

71. Magnesium (Mg+2) ABC transporter (ubtake, periplasm), EC 3.6.3.2
   ATP [cytosol] + H2O [cytosol] + Magnesium [periplasm] => ADP [cytosol] + H+ [cytosol] + Magnesium [cytosol] + Phosphate [cytosol]
   Genes: EcDH1_3752

72. Nitrious oxide transport (diffusion)
   Nitrous oxide [periplasm] <=> Nitrous oxide [cytosol]
   Genes: none (spontaneous)

73. Sodium proton antiporter (H:NA is 1.5) (periplasm)
   3 H+ [periplasm] + 2 Sodium [cytosol] => 3 H+ [cytosol] + 2 Sodium [periplasm]
   Genes: EcDH1_2462

74. Sodium proton antiporter (H:NA is 2) (periplasm)
   2 H+ [periplasm] + Sodium [cytosol] => 2 H+ [cytosol] + Sodium [periplasm]
   Genes: EcDH1_3578

75. Sodium transport out via proton antiport (cytoplasm to periplasm)
   H+ [periplasm] + Sodium [cytosol] => H+ [cytosol] + Sodium [periplasm]
   Genes: EcDH1_2800 or EcDH1_2430

76. Ammonia reversible transport (periplasm)
   Ammonium [periplasm] <=> Ammonium [cytosol]
   Genes: EcDH1_3158 (can also be spontaneous)

77. NO transport (diffusion)
   Nitric oxide [periplasm] <=> Nitric oxide [cytosol]
   Genes: none (spontaneous)

78. O2 transport via diffusion (periplasm)
   O2 [periplasm] <=> O2 [cytosol]
   Genes: none (spontaneous)

79. Phosphate reversible transport via symport (periplasm)
   H+ [periplasm] + Phosphate [periplasm] <=> H+ [cytosol] + Phosphate [cytosol]
   Genes: EcDH1_0709 or EcDH1_0222

80. Phosphate transport via ABC system (uptake, periplasm), EC 3.6.3.27
   ATP [cytosol] + H2O [cytosol] + Phosphate [periplasm] => ADP [cytosol] + H+ [cytosol] + 2 Phosphate [cytosol]
   Genes: EcDH1_4241 and EcDH1_4242 and EcDH1_4240 and EcDH1_4239

81. Selenate transport via proton symport (periplasm)
   2 H+ [periplasm] + Selenate [periplasm] => 2 H+ [cytosol] + Selenate [cytosol]
   Genes: EcDH1_1239 and EcDH1_1236 and EcDH1_1237 and EcDH1_1238

82. Selenate reductase
   Menaquinol 8 + Selenate => H2O + Menaquinone 8 + Selenite  (cytosol)
   Genes: EcDH1_2056 and EcDH1_2055 and EcDH1_2054 and EcDH1_2053

83. Selenate glutathione reductase
   4 Reduced glutathione + 2 H+ + Selenite => Selenodiglutathione + Oxidized glutathione + 3 H2O  (cytosol)

84. Selenate glutathione reductase II
   Selenodiglutathione + H+ + Nicotinamide adenine dinucleotide phosphate - reduced => Glutathiolselenolate + Reduced glutathione + Nicotinamide adenine dinucleotide phosphate  (cytosol)

85. Selenate glutathione reductase III
   Glutathiolselenolate + Nicotinamide adenine dinucleotide phosphate - reduced => Reduced glutathione + Nicotinamide adenine dinucleotide phosphate + Selenide  (cytosol)

86. Arsenate reductase, EC 1.20.4.1
   Arsenate + 2 Reduced glutathione => Arsenite + Oxidized glutathione + H2O  (cytosol)
   Genes: EcDH1_0211 and EcDH1_2582

87. Sulfate transport via ABC system (periplasm), EC 3.6.3.25
   ATP [cytosol] + H2O [cytosol] + Sulfate [periplasm] => ADP [cytosol] + H+ [cytosol] + Phosphate [cytosol] + Sulfate [cytosol]
   Genes: (EcDH1_1239 and EcDH1_1236 and EcDH1_1237 and EcDH1_1238) or (EcDH1_2879 and EcDH1_2878 and EcDH1_2877) or (EcDH1_1239 and EcDH1_1237 and EcDH1_1238 and EcDH1_4068)

88. Selenite transport via proton symport (periplasm)
   H+ [periplasm] + Selenite [periplasm] => H+ [cytosol] + Selenite [cytosol]
   Genes: EcDH1_1239 and EcDH1_1236 and EcDH1_1237 and EcDH1_1238

89. SO2 transport via diffusion (periplasm)
   Sulfur dioxide [periplasm] <=> Sulfur dioxide [cytosol]
   Genes: none (spontaneous)

90. Sulfate transport in via proton symport (periplasm to cytoplasm)
   H+ [periplasm] + Sulfate [periplasm] => H+ [cytosol] + Sulfate [cytosol]
   Genes: EcDH1_2441

91. Thiosulfate transport via ABC system (periplasm), EC 3.6.3.25
   ATP [cytosol] + H2O [cytosol] + Thiosulfate [periplasm] => ADP [cytosol] + H+ [cytosol] + Phosphate [cytosol] + Thiosulfate [cytosol]
   Genes: (EcDH1_1239 and EcDH1_1236 and EcDH1_1237 and EcDH1_1238) or (EcDH1_1239 and EcDH1_1237 and EcDH1_1238 and EcDH1_4068)

92. Tungstate transport via ABC system (periplasm), EC 3.6.3.55
   ATP [cytosol] + H2O [cytosol] + Tungstate [periplasm] => ADP [cytosol] + H+ [cytosol] + Phosphate [cytosol] + Tungstate [cytosol]
   Genes: EcDH1_2879 and EcDH1_2878 and EcDH1_2877

93. Salmochelin S4 Fe III transport via ABC system periplasm
   ATP [cytosol] + H2O [cytosol] + Salmochelin-S4-Fe-III [periplasm] => ADP [cytosol] + H+ [cytosol] + Phosphate [cytosol] + Salmochelin-S4-Fe-III [cytosol]
   Genes: EcDH1_3034 and EcDH1_3038 and EcDH1_3036 and EcDH1_3037

94. Salmochelin S4 Fe III binding spontaneous
   Iron (Fe3+) + Salmochelin-S4 => Salmochelin-S4-Fe-III  (extracellular space)
   Genes: none (spontaneous)

95. Salmochelin s2 Fe III sequestration
   Iron (Fe3+) + Salmochelin-S2 => Salmochelin-S2-Fe-III  (extracellular space)
   Genes: none (spontaneous)

96. Salmochelin s2 Fe III transport via ABC system periplasm
   ATP [cytosol] + H2O [cytosol] + Salmochelin-S2-Fe-III [periplasm] => ADP [cytosol] + H+ [cytosol] + Phosphate [cytosol] + Salmochelin-S2-Fe-III [cytosol]
   Genes: EcDH1_3034 and EcDH1_3038 and EcDH1_3036 and EcDH1_3037

97. Cobalt transport in via permease (no H+)
   Co2+ [periplasm] => Co2+ [cytosol]
   Genes: EcDH1_0661 or EcDH1_4163

98. Cobalt (Co+2) ABC transporter (periplasm)
   ATP [cytosol] + Co2+ [cytosol] + H2O [cytosol] => ADP [cytosol] + Co2+ [periplasm] + H+ [cytosol] + Phosphate [cytosol]
   Genes: EcDH1_0246

99. Cobalt (Co+2) transport out via proton antiport (periplasm)
   Co2+ [cytosol] + H+ [periplasm] => Co2+ [periplasm] + H+ [cytosol]
   Genes: EcDH1_2890 or EcDH1_4070

100. Cadmium (Cd+2) ABC transporter (periplasm), EC 3.6.3.46, 3.6.3.3
   ATP [cytosol] + Cadmium [cytosol] + H2O [cytosol] => ADP [cytosol] + Cadmium [periplasm] + H+ [cytosol] + Phosphate [cytosol]
   Genes: EcDH1_0246

101. Cadmium (+2) transport in via permease (no H+)
   Cadmium [periplasm] => Cadmium [cytosol]
   Genes: EcDH1_0661

102. Cadmium (Cd+2) transport out via proton antiport (periplasm)
   Cadmium [cytosol] + H+ [periplasm] => Cadmium [periplasm] + H+ [cytosol]
   Genes: EcDH1_4070 or EcDH1_2890

103. Potassium ABC transporter (periplasm), EC 3.6.3.10, 3.6.3.12
   ATP [cytosol] + H2O [cytosol] + Potassium [periplasm] => ADP [cytosol] + H+ [cytosol] + Potassium [cytosol] + Phosphate [cytosol]
   Genes: EcDH1_2938 and EcDH1_2939 and EcDH1_2940

104. Potassium transport out via proton antiport (periplasm)
   H+ [periplasm] + Potassium [cytosol] => H+ [cytosol] + Potassium [periplasm]
   Genes: EcDH1_2430 or EcDH1_2800 or EcDH1_0362 or EcDH1_3552

105. Potassium transport in via proton symport (periplasm)
   H+ [periplasm] + Potassium [periplasm] => H+ [cytosol] + Potassium [cytosol]
   Genes: (EcDH1_2355 and EcDH1_0424 and EcDH1_4132) or EcDH1_2398 or (EcDH1_2355 and EcDH1_0424 and EcDH1_2280) or EcDH1_4220

106. Manganese (Mn+2) transport out via proton antiport (periplasm)
   H+ [periplasm] + Manganese [cytosol] => H+ [cytosol] + Manganese [periplasm]
   Genes: EcDH1_4070 or EcDH1_2890

107. Manganese transport in via permease (no H+)
   Manganese [periplasm] => Manganese [cytosol]
   Genes: EcDH1_0661

108. Nickle (Ni+2) ABC transporter (periplasm), EC 3.6.3.24
   ATP [cytosol] + H2O [cytosol] + Nickel [cytosol] => ADP [cytosol] + H+ [cytosol] + Nickel [periplasm] + Phosphate [cytosol]
   Genes: EcDH1_0246

109. Nickel (+2) transport in via permease (no H+)
   Nickel [periplasm] => Nickel [cytosol]
   Genes: EcDH1_4163

110. Nickle (Ni+2) transport out via proton antiport (periplasm)
   H+ [periplasm] + Nickel [cytosol] => H+ [cytosol] + Nickel [periplasm]
   Genes: EcDH1_4070 or EcDH1_2890

111. Nickel transport via ABC system (uptake, periplasm), EC 3.6.3.24
   ATP [cytosol] + H2O [cytosol] + Nickel [periplasm] => ADP [cytosol] + H+ [cytosol] + Nickel [cytosol] + Phosphate [cytosol]
   Genes: (EcDH1_0239 and EcDH1_0238 and EcDH1_0237 and EcDH1_0236 and EcDH1_0235) or EcDH1_3752

112. Nitrite transport in via proton symport, reversible (periplasm)
   H+ [periplasm] + Nitrite [periplasm] <=> H+ [cytosol] + Nitrite [cytosol]
   Genes: EcDH1_0345 or EcDH1_2422

113. Nitrate transport in via nitrite antiport (periplasm)
   Nitrite [cytosol] + Nitrate [periplasm] => Nitrite [periplasm] + Nitrate [cytosol]
   Genes: EcDH1_2422 or EcDH1_2178

114. Zinc (Zn+2) ABC transporter, efflux (periplasm), EC 3.6.3.5
   ATP [cytosol] + H2O [cytosol] + Zinc [cytosol] => ADP [cytosol] + H+ [cytosol] + Phosphate [cytosol] + Zinc [periplasm]
   Genes: EcDH1_0246

115. Zinc transport in via permease (no H+)
   Zinc [periplasm] => Zinc [cytosol]
   Genes: EcDH1_0661

116. Zinc (Zn+2) transport out via proton antiport (periplasm)
   H+ [periplasm] + Zinc [cytosol] => H+ [cytosol] + Zinc [periplasm]
   Genes: EcDH1_4070 or EcDH1_2890

117. Zinc (Zn+2) transport via ABC system (periplasm), EC 3.6.3.5
   ATP [cytosol] + H2O [cytosol] + Zinc [periplasm] => ADP [cytosol] + H+ [cytosol] + Phosphate [cytosol] + Zinc [cytosol]
   Genes: EcDH1_1783 and EcDH1_1781 and EcDH1_1782